methylglucoside (cpd16821) in ModelSEED biochemistry

Formed in:
- methylglucoside [outside] <=> methylglucoside [inside] (rxn13124)